1,3 Bisphosphoglycerate (cpd30001) in ModelSEED biochemistry

Formed in:
- NAD + Phosphate + Glyceraldehyde3-phosphate <=> NADH + H+ + 1,3 Bisphosphoglycerate (rxn33842, EC 1.2.1.12)
- ATP + 3-Phosphoglycerate <=> ADP + 1,3 Bisphosphoglycerate (rxn33845, EC 2.7.2.3)
- NADP + Phosphate + Glyceraldehyde3-phosphate <=> NADPH + H+ + 1,3 Bisphosphoglycerate (rxn33876, EC 1.2.1.13)
- 1,3 Bisphosphoglycerate [inside] <=> 1,3 Bisphosphoglycerate [outside] (rxn34154)